Methylene-fatty-acyl-phospholipid synthase (OPI3, YJR073C, UniProt P05375); also called Overproducer of inositol protein 3, Unsaturated phospholipid methyltransferase (part 1 of 2)

Organism: Saccharomyces cerevisiae S288C
EC: 2.1.1.17, 2.1.1.71
Location: Membrane; Multi-pass membrane protein (Potential)
General function: Involved in N-methyltransferase activity
Specific function: S-adenosyl-L-methionine + phospholipid olefinic fatty acid = S-adenosyl-L-homocysteine + phospholipid methylene fatty acid

Reactions:
PE-NMe(14:0/14:0) + S-Adenosyl-L-methionine => PE-NMe2(14:0/14:0) + S-Adenosylhomocysteine + hydron
PE-NMe2(14:0/14:0) + S-Adenosyl-L-methionine => S-Adenosylhomocysteine + hydron + PC(14:0/14:0)
PE-NMe2(14:0/14:0) + S-Adenosyl-L-methionine => S-Adenosylhomocysteine + hydron + PC(16:0/16:0)
PE-NMe(16:0/16:0) + S-Adenosyl-L-methionine => PE-NMe2(16:0/16:0) + S-Adenosylhomocysteine + hydron
PE-NMe2(16:0/16:0) + S-Adenosyl-L-methionine => S-Adenosylhomocysteine + hydron + PC(16:0/16:0)
PE(14:0/16:1(9Z)) + S-Adenosylmethionine => S-Adenosylhomocysteine + phosphatidyl-N-methylethanolamine + hydron
phosphatidyl-N,N-dimethylethanolamine + S-Adenosylmethionine => phosphatidylcholine + S-Adenosylhomocysteine
phosphatidyl-N-methylethanolamine + S-Adenosylmethionine => phosphatidyl-N,N-dimethylethanolamine + S-Adenosylhomocysteine + hydron
PE-NMe(12:0/14:1(9Z)) + S-Adenosyl-L-methionine => PE-NMe2(12:0/14:1(9Z)) + S-Adenosylhomocysteine + hydron
PE-NMe(12:0/14:1(11Z)) + S-Adenosyl-L-methionine => PE-NMe2(12:0/14:1(11Z)) + S-Adenosylhomocysteine + hydron
PE-NMe(14:0/14:1(9Z)) + S-Adenosyl-L-methionine => PE-NMe2(14:0/14:1(9Z)) + S-Adenosylhomocysteine + hydron
PE-NMe(14:0/14:1(11Z)) + S-Adenosyl-L-methionine => PE-NMe2(14:0/14:1(11Z)) + S-Adenosylhomocysteine + hydron
PE-NMe(14:1(9Z)/15:0) + S-Adenosyl-L-methionine => PE-NMe2(14:1(9Z)/15:0) + S-Adenosylhomocysteine + hydron
PE-NMe(14:1(11Z)/15:0) + S-Adenosyl-L-methionine => PE-NMe2(14:1(11Z)/15:0) + S-Adenosylhomocysteine + hydron
PE-NMe(15:0/15:0) + S-Adenosyl-L-methionine => PE-NMe2(15:0/15:0) + S-Adenosylhomocysteine + hydron
PE-NMe2(15:0/15:0) + S-Adenosyl-L-methionine => S-Adenosylhomocysteine + hydron + PC(15:0/15:0)
PE-NMe(10:0/20:1(13Z)) + S-Adenosyl-L-methionine => PE-NMe2(10:0/20:1(13Z)) + S-Adenosylhomocysteine + hydron
PE-NMe(10:0/20:1(11Z)) + S-Adenosyl-L-methionine => PE-NMe2(10:0/20:1(11Z)) + S-Adenosylhomocysteine + hydron
PE-NMe(10:0/15:1(9Z)) + S-Adenosyl-L-methionine => PE-NMe2(10:0/15:1(9Z)) + S-Adenosylhomocysteine + hydron
PE-NMe(10:0/15:1(11Z)) + S-Adenosyl-L-methionine => PE-NMe2(10:0/15:1(11Z)) + S-Adenosylhomocysteine + hydron
PE-NMe(10:0/16:1(9Z)) + S-Adenosyl-L-methionine => PE-NMe2(10:0/16:1(9Z)) + S-Adenosylhomocysteine + hydron
PE-NMe(10:0/16:1(11Z)) + S-Adenosyl-L-methionine => PE-NMe2(10:0/16:1(11Z)) + S-Adenosylhomocysteine + hydron
PE-NMe(12:0/18:1(9Z)) + S-Adenosyl-L-methionine => PE-NMe2(12:0/18:1(9Z)) + S-Adenosylhomocysteine + hydron
PE-NMe(12:0/18:1(11Z)) + S-Adenosyl-L-methionine => PE-NMe2(12:0/18:1(11Z)) + S-Adenosylhomocysteine + hydron
PE-NMe(12:0/15:1(9Z)) + S-Adenosyl-L-methionine => PE-NMe2(12:0/15:1(9Z)) + S-Adenosylhomocysteine + hydron
PE-NMe(12:0/15:1(11Z)) + S-Adenosyl-L-methionine => PE-NMe2(12:0/15:1(11Z)) + S-Adenosylhomocysteine + hydron
PE-NMe(14:0/16:1(9Z)) + S-Adenosyl-L-methionine => PE-NMe2(14:0/16:1(9Z)) + S-Adenosylhomocysteine + hydron
PE-NMe(14:0/16:1(11Z)) + S-Adenosyl-L-methionine => PE-NMe2(14:0/16:1(11Z)) + S-Adenosylhomocysteine + hydron
PE-NMe(14:0/15:1(9Z)) + S-Adenosyl-L-methionine => PE-NMe2(14:0/15:1(9Z)) + S-Adenosylhomocysteine + hydron
PE-NMe(14:0/15:1(11Z)) + S-Adenosyl-L-methionine => PE-NMe2(14:0/15:1(11Z)) + S-Adenosylhomocysteine + hydron
PE-NMe(14:1(9Z)/16:0) + S-Adenosyl-L-methionine => PE-NMe2(14:1(9Z)/16:0) + S-Adenosylhomocysteine + hydron
PE-NMe(14:1(11Z)/16:0) + S-Adenosyl-L-methionine => PE-NMe2(14:1(11Z)/16:0) + S-Adenosylhomocysteine + hydron
PE-NMe(15:0/15:1(9Z)) + S-Adenosyl-L-methionine => PE-NMe2(15:0/15:1(9Z)) + S-Adenosylhomocysteine + hydron
PE-NMe(15:0/15:1(11Z)) + S-Adenosyl-L-methionine => PE-NMe2(15:0/15:1(11Z)) + S-Adenosylhomocysteine + hydron
PE-NMe(12:0/16:1(9Z)) + S-Adenosyl-L-methionine => PE-NMe2(12:0/16:1(9Z)) + S-Adenosylhomocysteine + hydron
PE-NMe(12:0/16:1(11Z)) + S-Adenosyl-L-methionine => PE-NMe2(12:0/16:1(11Z)) + S-Adenosylhomocysteine + hydron
PE-NMe(14:1(9Z)/14:1(9Z)) + S-Adenosyl-L-methionine => PE-NMe2(14:1(9Z)/14:1(9Z)) + S-Adenosylhomocysteine + hydron
PE-NMe(14:1(9Z)/14:1(11Z)) + S-Adenosyl-L-methionine => PE-NMe2(14:1(9Z)/14:1(11Z)) + S-Adenosylhomocysteine + hydron
PE-NMe(14:1(11Z)/14:1(9Z)) + S-Adenosyl-L-methionine => PE-NMe2(14:1(11Z)/14:1(9Z)) + S-Adenosylhomocysteine + hydron
PE-NMe(14:1(11Z)/14:1(11Z)) + S-Adenosyl-L-methionine => PE-NMe2(14:1(11Z)/14:1(11Z)) + S-Adenosylhomocysteine + hydron
PE-NMe(14:1(9Z)/15:1(9Z)) + S-Adenosyl-L-methionine => PE-NMe2(14:1(9Z)/15:1(9Z)) + S-Adenosylhomocysteine + hydron
PE-NMe(14:1(9Z)/15:1(11Z)) + S-Adenosyl-L-methionine => PE-NMe2(14:1(9Z)/15:1(11Z)) + S-Adenosylhomocysteine + hydron
PE-NMe(14:1(11Z)/15:1(9Z)) + S-Adenosyl-L-methionine => PE-NMe2(14:1(11Z)/15:1(9Z)) + S-Adenosylhomocysteine + hydron
PE-NMe(14:1(11Z)/15:1(11Z)) + S-Adenosyl-L-methionine => PE-NMe2(14:1(11Z)/15:1(11Z)) + S-Adenosylhomocysteine + hydron
PE-NMe(14:1(9Z)/16:1(9Z)) + S-Adenosyl-L-methionine => PE-NMe2(14:1(9Z)/16:1(9Z)) + S-Adenosylhomocysteine + hydron
PE-NMe(14:1(9Z)/16:1(11Z)) + S-Adenosyl-L-methionine => PE-NMe2(14:1(9Z)/16:1(11Z)) + S-Adenosylhomocysteine + hydron
PE-NMe(14:1(11Z)/16:1(9Z)) + S-Adenosyl-L-methionine => PE-NMe2(14:1(11Z)/16:1(9Z)) + S-Adenosylhomocysteine + hydron
PE-NMe(14:1(11Z)/16:1(11Z)) + S-Adenosyl-L-methionine => PE-NMe2(14:1(11Z)/16:1(11Z)) + S-Adenosylhomocysteine + hydron
PE-NMe(15:1(9Z)/15:1(9Z)) + S-Adenosyl-L-methionine => PE-NMe2(15:1(9Z)/15:1(9Z)) + S-Adenosylhomocysteine + hydron
PE-NMe(15:1(9Z)/15:1(11Z)) + S-Adenosyl-L-methionine => PE-NMe2(15:1(9Z)/15:1(11Z)) + S-Adenosylhomocysteine + hydron
PE-NMe(15:1(11Z)/15:1(9Z)) + S-Adenosyl-L-methionine => PE-NMe2(15:1(11Z)/15:1(9Z)) + S-Adenosylhomocysteine + hydron
PE-NMe(15:1(11Z)/15:1(11Z)) + S-Adenosyl-L-methionine => PE-NMe2(15:1(11Z)/15:1(11Z)) + S-Adenosylhomocysteine + hydron
PE-NMe(15:1(9Z)/16:1(9Z)) + S-Adenosyl-L-methionine => PE-NMe2(15:1(9Z)/16:1(9Z)) + S-Adenosylhomocysteine + hydron
PE-NMe(15:1(9Z)/16:1(11Z)) + S-Adenosyl-L-methionine => PE-NMe2(15:1(9Z)/16:1(11Z)) + S-Adenosylhomocysteine + hydron
PE-NMe(15:1(11Z)/16:1(9Z)) + S-Adenosyl-L-methionine => PE-NMe2(15:1(11Z)/16:1(9Z)) + S-Adenosylhomocysteine + hydron
PE-NMe(15:1(11Z)/16:1(11Z)) + S-Adenosyl-L-methionine => PE-NMe2(15:1(11Z)/16:1(11Z)) + S-Adenosylhomocysteine + hydron
PE-NMe(14:0/16:0) + S-Adenosyl-L-methionine => PE-NMe2(14:0/16:0) + S-Adenosylhomocysteine + hydron
PE-NMe2(14:0/16:0) + S-Adenosyl-L-methionine => S-Adenosylhomocysteine + hydron + PC(14:0/16:0)
PE-NMe(15:0/16:1(9Z)) + S-Adenosyl-L-methionine => PE-NMe2(15:0/16:1(9Z)) + S-Adenosylhomocysteine + hydron
PE-NMe(15:0/16:1(11Z)) + S-Adenosyl-L-methionine => PE-NMe2(15:0/16:1(11Z)) + S-Adenosylhomocysteine + hydron
PE-NMe(15:1(9Z)/16:0) + S-Adenosyl-L-methionine => PE-NMe2(15:1(9Z)/16:0) + S-Adenosylhomocysteine + hydron
PE-NMe(15:1(11Z)/16:0) + S-Adenosyl-L-methionine => PE-NMe2(15:1(11Z)/16:0) + S-Adenosylhomocysteine + hydron
PE-NMe(14:1(9Z)/18:1(9Z)) + S-Adenosyl-L-methionine => PE-NMe2(14:1(9Z)/18:1(9Z)) + S-Adenosylhomocysteine + hydron
PE-NMe(14:1(9Z)/18:1(11Z)) + S-Adenosyl-L-methionine => PE-NMe2(14:1(9Z)/18:1(11Z)) + S-Adenosylhomocysteine + hydron
PE-NMe(14:1(11Z)/18:1(9Z)) + S-Adenosyl-L-methionine => PE-NMe2(14:1(11Z)/18:1(9Z)) + S-Adenosylhomocysteine + hydron
PE-NMe(14:1(11Z)/18:1(11Z)) + S-Adenosyl-L-methionine => PE-NMe2(14:1(11Z)/18:1(11Z)) + S-Adenosylhomocysteine + hydron
PE-NMe(16:1(9Z)/16:1(11Z)) + S-Adenosyl-L-methionine => PE-NMe2(16:1(9Z)/16:1(11Z)) + S-Adenosylhomocysteine + hydron
PE-NMe(16:1(11Z)/16:1(9Z)) + S-Adenosyl-L-methionine => PE-NMe2(16:1(11Z)/16:1(9Z)) + S-Adenosylhomocysteine + hydron
PE-NMe(10:0/18:1(9Z)) + S-Adenosyl-L-methionine => PE-NMe2(10:0/18:1(9Z)) + S-Adenosylhomocysteine + hydron
PE-NMe(10:0/18:1(11Z)) + S-Adenosyl-L-methionine => PE-NMe2(10:0/18:1(11Z)) + S-Adenosylhomocysteine + hydron
PE-NMe(16:0/16:1(9Z)) + S-Adenosyl-L-methionine => PE-NMe2(16:0/16:1(9Z)) + S-Adenosylhomocysteine + hydron
PE-NMe(16:0/16:1(11Z)) + S-Adenosyl-L-methionine => PE-NMe2(16:0/16:1(11Z)) + S-Adenosylhomocysteine + hydron
PE-NMe(10:0/23:1(9Z)) + S-Adenosyl-L-methionine => PE-NMe2(10:0/23:1(9Z)) + S-Adenosylhomocysteine + hydron
PE-NMe(10:0/23:1(11Z)) + S-Adenosyl-L-methionine => PE-NMe2(10:0/23:1(11Z)) + S-Adenosylhomocysteine + hydron
PE-NMe(12:0/18:0) + S-Adenosyl-L-methionine => PE-NMe2(12:0/18:0) + S-Adenosylhomocysteine + hydron
PE-NMe2(12:0/18:0) + S-Adenosyl-L-methionine => S-Adenosylhomocysteine + hydron + PC(12:0/18:0)
PE-NMe(15:0/18:1(9Z)) + S-Adenosyl-L-methionine => PE-NMe2(15:0/18:1(9Z)) + S-Adenosylhomocysteine + hydron
PE-NMe(15:0/18:1(11Z)) + S-Adenosyl-L-methionine => PE-NMe2(15:0/18:1(11Z)) + S-Adenosylhomocysteine + hydron
PE-NMe(15:1(9Z)/18:0) + S-Adenosyl-L-methionine => PE-NMe2(15:1(9Z)/18:0) + S-Adenosylhomocysteine + hydron
PE-NMe(15:1(11Z)/18:0) + S-Adenosyl-L-methionine => PE-NMe2(15:1(11Z)/18:0) + S-Adenosylhomocysteine + hydron
PE-NMe(14:1(9Z)/20:1(13Z)) + S-Adenosyl-L-methionine => PE-NMe2(14:1(9Z)/20:1(13Z)) + S-Adenosylhomocysteine + hydron
PE-NMe(14:1(9Z)/20:1(11Z)) + S-Adenosyl-L-methionine => PE-NMe2(14:1(9Z)/20:1(11Z)) + S-Adenosylhomocysteine + hydron
PE-NMe(14:1(11Z)/20:1(13Z)) + S-Adenosyl-L-methionine => PE-NMe2(14:1(11Z)/20:1(13Z)) + S-Adenosylhomocysteine + hydron
PE-NMe(14:1(11Z)/20:1(11Z)) + S-Adenosyl-L-methionine => PE-NMe2(14:1(11Z)/20:1(11Z)) + S-Adenosylhomocysteine + hydron
PE-NMe(16:1(9Z)/18:1(9Z)) + S-Adenosyl-L-methionine => PE-NMe2(16:1(9Z)/18:1(9Z)) + S-Adenosylhomocysteine + hydron
PE-NMe(16:1(9Z)/18:1(11Z)) + S-Adenosyl-L-methionine => PE-NMe2(16:1(9Z)/18:1(11Z)) + S-Adenosylhomocysteine + hydron
PE-NMe(16:1(11Z)/18:1(9Z)) + S-Adenosyl-L-methionine => PE-NMe2(16:1(11Z)/18:1(9Z)) + S-Adenosylhomocysteine + hydron
PE-NMe(16:1(11Z)/18:1(11Z)) + S-Adenosyl-L-methionine => PE-NMe2(16:1(11Z)/18:1(11Z)) + S-Adenosylhomocysteine + hydron
PE-NMe(10:0/24:1(9Z)) + S-Adenosyl-L-methionine => PE-NMe2(10:0/24:1(9Z)) + S-Adenosylhomocysteine + hydron
PE-NMe(10:0/24:1(11Z)) + S-Adenosyl-L-methionine => PE-NMe2(10:0/24:1(11Z)) + S-Adenosylhomocysteine + hydron
PE-NMe(12:0/22:1(9Z)) + S-Adenosyl-L-methionine => PE-NMe2(12:0/22:1(9Z)) + S-Adenosylhomocysteine + hydron
PE-NMe(12:0/22:1(11Z)) + S-Adenosyl-L-methionine => PE-NMe2(12:0/22:1(11Z)) + S-Adenosylhomocysteine + hydron
PE-NMe(14:0/20:1(13Z)) + S-Adenosyl-L-methionine => PE-NMe2(14:0/20:1(13Z)) + S-Adenosylhomocysteine + hydron
PE-NMe(14:0/20:1(11Z)) + S-Adenosyl-L-methionine => PE-NMe2(14:0/20:1(11Z)) + S-Adenosylhomocysteine + hydron
PE-NMe(14:0/18:0) + S-Adenosyl-L-methionine => PE-NMe2(14:0/18:0) + S-Adenosylhomocysteine + hydron
PE-NMe2(14:0/18:0) + S-Adenosyl-L-methionine => S-Adenosylhomocysteine + hydron + PC(14:0/18:0)
PE-NMe(14:1(9Z)/20:0) + S-Adenosyl-L-methionine => PE-NMe2(14:1(9Z)/20:0) + S-Adenosylhomocysteine + hydron
PE-NMe(14:1(11Z)/20:0) + S-Adenosyl-L-methionine => PE-NMe2(14:1(11Z)/20:0) + S-Adenosylhomocysteine + hydron
PE-NMe(16:0/18:1(9Z)) + S-Adenosyl-L-methionine => PE-NMe2(16:0/18:1(9Z)) + S-Adenosylhomocysteine + hydron
PE-NMe(16:0/18:1(11Z)) + S-Adenosyl-L-methionine => PE-NMe2(16:0/18:1(11Z)) + S-Adenosylhomocysteine + hydron
PE-NMe(16:1(9Z)/18:0) + S-Adenosyl-L-methionine => PE-NMe2(16:1(9Z)/18:0) + S-Adenosylhomocysteine + hydron
PE-NMe(16:1(11Z)/18:0) + S-Adenosyl-L-methionine => PE-NMe2(16:1(11Z)/18:0) + S-Adenosylhomocysteine + hydron
PE-NMe(15:1(9Z)/20:1(13Z)) + S-Adenosyl-L-methionine => PE-NMe2(15:1(9Z)/20:1(13Z)) + S-Adenosylhomocysteine + hydron
PE-NMe(15:1(9Z)/20:1(11Z)) + S-Adenosyl-L-methionine => PE-NMe2(15:1(9Z)/20:1(11Z)) + S-Adenosylhomocysteine + hydron
PE-NMe(15:1(11Z)/20:1(13Z)) + S-Adenosyl-L-methionine => PE-NMe2(15:1(11Z)/20:1(13Z)) + S-Adenosylhomocysteine + hydron
PE-NMe(15:1(11Z)/20:1(11Z)) + S-Adenosyl-L-methionine => PE-NMe2(15:1(11Z)/20:1(11Z)) + S-Adenosylhomocysteine + hydron
PE-NMe(10:0/25:1(9Z)) + S-Adenosyl-L-methionine => PE-NMe2(10:0/25:1(9Z)) + S-Adenosylhomocysteine + hydron
PE-NMe(10:0/25:1(11Z)) + S-Adenosyl-L-methionine => PE-NMe2(10:0/25:1(11Z)) + S-Adenosylhomocysteine + hydron
PE-NMe(10:0/20:0) + S-Adenosyl-L-methionine => PE-NMe2(10:0/20:0) + S-Adenosylhomocysteine + hydron
PE-NMe2(10:0/20:0) + S-Adenosyl-L-methionine => S-Adenosylhomocysteine + hydron + PC(10:0/20:0)
PE-NMe(12:0/23:1(9Z)) + S-Adenosyl-L-methionine => PE-NMe2(12:0/23:1(9Z)) + S-Adenosylhomocysteine + hydron
PE-NMe(12:0/23:1(11Z)) + S-Adenosyl-L-methionine => PE-NMe2(12:0/23:1(11Z)) + S-Adenosylhomocysteine + hydron
PE-NMe(15:0/20:1(13Z)) + S-Adenosyl-L-methionine => PE-NMe2(15:0/20:1(13Z)) + S-Adenosylhomocysteine + hydron
PE-NMe(15:0/20:1(11Z)) + S-Adenosyl-L-methionine => PE-NMe2(15:0/20:1(11Z)) + S-Adenosylhomocysteine + hydron
PE-NMe(15:0/16:0) + S-Adenosyl-L-methionine => PE-NMe2(15:0/16:0) + S-Adenosylhomocysteine + hydron